YdfD/YisV regulon
Staphylococcus saprophyticus subsp. saprophyticus ATCC 15305, RegPrecise 3

Biological process: Metabolite transport
Regulator family: GntR/MocR
Regulator locus tag: SSP2041
Regulog: YdfD/YisV - Staphylococcaceae
Regulator type: Transcription factor
Regulation mode: repressor (activator)
Size: 1 genes in 1 operons
Method: comparative genomics reconstruction; positions are relative to the first gene's start codon

Regulated operons:
Operon yisU
  Site: TGGTTGG-(16)-TGGTGGG at -98 (score 8)
  yisU (SSP2040): Hypothetical efflux transporter, LysE family
